branched-chain amino acid transport system substrate-binding protein
KEGG ortholog K01999
Symbol: livK

## Pathways
* ABC transporters (map02010)
* Quorum sensing (map02024)

## Functional classification
* KEGG Orthology (KO) > Brite Hierarchies > Protein families: signaling and cellular processes > Transporters
* Transporters > ABC transporters, prokaryotic type > Phosphate and amino acid transporters > Branched-chain amino acid transporter

## Genes in model organisms
* Escherichia coli K-12 MG1655: livK, livJ
* Pseudomonas aeruginosa PAO1: braC, amiC, PA4913

## Cross-references
* COG: COG0683
* TC: 3.A.1.4

## References
* Hoshino T and Kose K. Cloning, nucleotide sequences, and identification of products of the Pseudomonas aeruginosa PAO bra genes, which encode the high-affinity branched-chain amino acid transport system. J Bacteriol 172:5531-9 (1990) PMID:2120183
* Matsubara K et al. Nucleotide sequences and characterization of liv genes encoding components of the high-affinity branched-chain amino acid transport system in Salmonella typhimurium. J Biochem (Tokyo) 112:93-101 (1992) PMID:1429514
* Adams MD et al. Nucleotide sequence and genetic characterization reveal six essential genes for the LIV-I and LS transport systems of Escherichia coli. J Biol Chem 265:11436-43 (1990) PMID:2195019
* Hoshino T and Kose K. Cloning and nucleotide sequence of braC, the structural gene for the leucine-, isoleucine-, and valine-binding protein of Pseudomonas aeruginosa PAO. J Bacteriol 171:6300-6 (1989) PMID:2509433
